Pathway figure: Schematic representation of the assembly and release of HCV
Paper: Last Stop Before Exit – Hepatitis C Assembly and Release as Antiviral Drug Targets. Birke Andrea Tews, et al. Viruses. 2010 Aug;2(8):1782-1803. PMC3185729, F2

Caption: Schematic representation of the assembly and release of HCV. Replication occurs at dedicated ER-derived membranes. Core and NS5A interact with lipid droplets and recruit the other non-structural proteins, and with them, the replication complex. Core and genomic RNA interact and oligomerize, and must interact with the envelope glycoproteins to form the viral particle. The viral particle interacts with the VLDL. VLDL assembly is depicted on the left side. ApoB interacts with triglycerides in an MTP-dependent manner to form a pre-VLDL, which will accumulate more lipids and ApoE in an MTP dependent process. Both the VLDL and the virus continue to undergo maturation during their passage through the secretory pathway. Red blocks mark potential drug targets in this process: (1) inhibition of the interaction of NS5A with LD or the other non-structural proteins, thus blocking their recruitment to LDs; (2) inhibition of NS2, a late stage block of assembly; (3) inhibition of p7 (BIT225 for example); (4) inhibition of the interaction of the core with LDs; (5) inhibition of the maturation of envelope proteins (inhibitors of α-glycosidases); (6) inhibition of core oligomerization and interaction with RNA; (7) inhibition of virus-VLDL association; (8) inhibition of VLDL secretion; (9) inhibition of VLDL formation from pre-VLDL targeting ApoE and MTP; (10) inhibition of the formation of pre-VLDL by the MTP dependent association of triglycerides with ApoB.
